MNXR157787: Transport of GlnLysLys, Extracellular

Reaction: PMF [side 1] + Gln-Lys-Lys [side 1] = PMF [side 2] + Gln-Lys-Lys [side 2]
Mass and charge balanced. Transport between compartments.
Compounds:
- PMF (MNXM01; mnx:PMF), H, charge 1, SMILES [H+]
- Gln-Lys-Lys (MNXM744708; chebi:162318), C17H34N6O5, charge 0, SMILES NCCCC[C@H](NC(=O)[C@H](CCCCN)NC(=O)[C@@H](N)CCC(N)=O)C(=O)O

The same reaction in each source database:
- BiGG GLNLYSLYSt (Transport of GlnLysLys, Extracellular): H+ [cytosol] + Glutaminyl-Lysyl-Lysine [cytosol] = H+ [extracellular] + Glutaminyl-Lysyl-Lysine [extracellular]
- VMH GLNLYSLYSt: h [extracellular] + Glutaminyl-Lysyl-Lysine [extracellular] => h [cytosol] + Glutaminyl-Lysyl-Lysine [cytosol]
